Reaction: Naphthalene-1,2-diol <-> 1,2-Naphthoquinone (SABIO-RK)
Pathways: Metabolism of xenobiotics by cytochrome P450
KEGG Reaction: R07017